Reactions of EC class 1.2.5 outside named pathways (BKMS-react)

- pyruvate dehydrogenase (quinone) (EC 1.2.5.1): pyruvate + ubiquinone-6 + H2O = acetate + CO2 + ubiquinol-6
   note: natural substrates
   ids: MetaCyc RXN-11496-YEAST; BRENDA BS410978,BS412804
- aldehyde dehydrogenase (quinone) (EC 1.2.5.2): an aldehyde + a quinone + H2O = a carboxylate + a quinol
   note: natural substrates, generic
   ids: BRENDA BR51287
- aerobic carbon monoxide dehydrogenase (EC 1.2.5.3): CO + a quinone + H2O = CO2 + a quinol
   note: natural substrates
   ids: SABIO-RK 15146; BRENDA BR51629,BS435406
- aerobic carbon monoxide dehydrogenase (EC 1.2.5.3): CO + ubiquinone + H2O = CO2 + ubiquinol
   note: natural substrates
   ids: SABIO-RK 15145; BRENDA BS434637
- aldehyde dehydrogenase (quinone) (EC 1.2.5.2): PQQH2 + Propynoate <=> 2-Propynal + PQQ + H2O
   note: natural substrates
   ids: KEGG R03535
- aldehyde dehydrogenase (quinone) (EC 1.2.5.2): Aldehyde + Quinone + H2O <=> Fatty acid + Hydroquinone
   note: natural substrates
   ids: 
- aldehyde dehydrogenase (quinone) (EC 1.2.5.2): aldehyde + electron-transfer quinone + H2O = carboxylate + electron-transfer quinol + H+
   note: natural substrates
   ids: MetaCyc 1.2.99.3-RXN
- aerobic carbon monoxide dehydrogenase (EC 1.2.5.3): menaquinone-9 + carbon monoxide + H2O = menaquinol-9 + CO2
   note: natural substrates
   ids: MetaCyc RXN-21452
- pyruvate dehydrogenase (quinone) (EC 1.2.5.1): pyruvate + a quinone = acetate + CO2 + a quinol
   note: natural substrates, generic
   ids: BRENDA BS410975
- pyruvate dehydrogenase (quinone) (EC 1.2.5.1): pyruvate + ubiquinone-8 + H2O = acetate + CO2 + ubiquinol-8
   note: natural substrates
   ids: BRENDA BS410979
- pyruvate dehydrogenase (quinone) (EC 1.2.5.1): pyruvate + quinone + H2O = acetate + CO2 + quinol
   note: natural substrates
   ids: BRENDA BS438434
- pyruvate dehydrogenase (quinone) (EC 1.2.5.1): pyruvate + ubiquinol-6 + H2O = acetate + CO2 + ubiquinol-6
   note: natural substrates
   ids: BRENDA BS410977
- pyruvate dehydrogenase (quinone) (EC 1.2.5.1): pyruvate + ferricytochrome b1 + H2O = acetate + CO2 + ferrocytochrome b1
   note: natural substrates
   ids: BRENDA BS189312
- aldehyde dehydrogenase (quinone) (EC 1.2.5.2): acetaldehyde + a quinone + H2O = acetate + a quinol
   note: natural substrates, generic
   ids: BRENDA BS189363
- aldehyde dehydrogenase (quinone) (EC 1.2.5.2): acetaldehyde + ubiquinone = acetate + ubiquinol
   note: natural substrates
   ids: BRENDA BS398710